Organism: Rattus norvegicus
Source: CORUM
Purification: coimmunoprecipitation;  cosedimentation
Reference: PMID 8999968

Subunits (6):
- Stx1b (syntaxin 1B): Syntaxin-1B
- Vamp2 (vesicle-associated membrane protein 2): Vesicle-associated membrane protein 2
- Stx1a (syntaxin 1A): Syntaxin-1A
- Syt1 (synaptotagmin 1): Synaptotagmin-1
- Snap25 (synaptosome associated protein 25): Synaptosomal-associated protein 25
- Unc13b (unc-13 homolog B): Protein unc-13 homolog B

Complex: SNARE complex (Snap25, Syt1, Unc13b, Vamp2, Stx1b2, Stx1a)
SNARE (N-ethylmaleimide-sensitive factor attachment protein receptor) complexes are responsible for membrane fusion in the secretory pathway.
Functions: vesicle fusion; synaptic vesicle transport; synaptic vesicle exocytosis
